Trehalose biosynthesis, D-glucose-1P => trehalose
KEGG module M00565
Class: Pathway modules > Carbohydrate metabolism > Other carbohydrate metabolism

Reaction steps:
1) D-Glucose 1-phosphate => ADP-glucose. ATP + D-Glucose 1-phosphate <=> Diphosphate + ADP-glucose (R00948, EC 2.7.7.27); catalysed by glucose-1-phosphate adenylyltransferase (glgC, K00975). Genes: Arabidopsis APS2, APL2, APL4, APL3, APL1, ADG1; E. coli glgC.
2) ADP-glucose => Amylose. ADP-glucose + Amylose <=> ADP + Amylose (R02421, EC 2.4.1.21, 2.4.1.242); catalysed by starch synthase (glgA, K00703). Genes: Arabidopsis SS3, SS2, SS4, SS1; E. coli glgA.
3) Amylose => Starch. Amylose <=> Starch (R02110, EC 2.4.1.18); catalysed by 1,4-alpha-glucan branching enzyme (GBE1, glgB, K00700), 1,4-alpha-glucan branching enzyme (K16149). Genes: human GBE1; budding yeast GLC3; Arabidopsis SBE2.1, EMB2729, SBE2.2; E. coli glgB.
4) Starch => Maltodextrin. Starch + n H2O <=> (n+1) Maltodextrin (R11261, EC 3.2.1.68); catalysed by isoamylase (ISA, treX, K01214). Genes: Arabidopsis DBE1, ISA1, ISA3.
5) Maltodextrin => 1-alpha-D-[(1->4)-alpha-D-Glucosyl](n-1)-alpha-D-glucopyranoside. Maltodextrin <=> 1-alpha-D-[(1->4)-alpha-D-Glucosyl](n-1)-alpha-D-glucopyranoside (R01824, EC 5.4.99.15); catalysed by (1->4)-alpha-D-glucan 1-alpha-D-glucosylmutase (treY, glgY, K06044).
6) 1-alpha-D-[(1->4)-alpha-D-Glucosyl](n-1)-alpha-D-glucopyranoside => alpha,alpha-Trehalose. 1-alpha-D-[(1->4)-alpha-D-Glucosyl](n-1)-alpha-D-glucopyranoside + H2O <=> alpha,alpha-Trehalose + Maltodextrin (R11256, EC 3.2.1.141); catalysed by maltooligosyltrehalose trehalohydrolase (treZ, glgZ, K01236).

Required orthologs, block by block:
1) glucose-1-phosphate adenylyltransferase (glgC, K00975)
2) starch synthase (glgA, K00703)
3) 1,4-alpha-glucan branching enzyme (GBE1, glgB, K00700) or 1,4-alpha-glucan branching enzyme (K16149)
4) isoamylase (ISA, treX, K01214)
5) (1->4)-alpha-D-glucan 1-alpha-D-glucosylmutase (treY, glgY, K06044)
6) maltooligosyltrehalose trehalohydrolase (treZ, glgZ, K01236)

Logical definition:
K00975 K00703 (K00700,K16149) K01214 K06044 K01236

Organisms with the complete set:
718 genomes: Bacteria 713, Other 5
Including Salmonella enterica subsp. enterica serovar Typhi CT18, Salmonella enterica subsp. enterica serovar Typhi Ty2, Salmonella enterica subsp. enterica serovar Typhi P-stx-12, Salmonella enterica subsp. enterica serovar Typhi Ty21a, Salmonella enterica subsp. enterica serovar Typhimurium LT2, Salmonella enterica subsp. enterica serovar Typhimurium 14028S

Pathways:
Starch and sucrose metabolism (map00500)
Metabolic pathways (map01100)
Biosynthesis of secondary metabolites (map01110)

References:
Chandra G et al. Unexpected and widespread connections between bacterial glycogen and trehalose metabolism. Microbiology 157:1565-72 (2011) doi:10.1099/mic.0.044263-0
